Candidate Homo sapiens genes, from OCR of the figure and alias matching: IL1B, MMP3, CDH1, GSDMD, MYD88, IRAK1

Caption: A schematic model based on our results showing the role of E2 in DCIS metastasis to IDC. E2 induced basement membrane disruption in breast glandular ducts by promoting MMP-3 and IL-1β secretion via the GPER signaling pathway. In turn, the secreted IL-1β activated the IL-1R1/MyD88 signaling pathway to increase IL-1β and MMP-3 expression. Finally, in our model, estradiol induces apoptosis and pyroptosis of epithelial cells, thereby disrupting the glandular ducts and promoting DCIS metastasis to IDC.
Paper: Estradiol/GPER affects the integrity of mammary duct-like structures in vitro. Yu Deng, et al. Sci Rep. 2020;10:1386. PMC6987193, Figure 7
Pathway figure: Schematic model based on our results showing the role of E2 in DCIS metastasis to IDC
